Relations of Homo sapiens LINC01358 in Comparative Toxicogenomics Database, through Pathway Commons

LINC01358 is affected by S-(1,2-dichlorovinyl)-L-cysteine [PMID 35811015]; aristolochic acid A [PMID 33212167].